Organism: Clostridium botulinum (strain Hall / ATCC 3502 / NCTC 13319 / Type A)

Sub-pathway: (S)-lactate from pyruvate
Step 1 of 1: L-lactate dehydrogenase, gene ldh (CBO1519), UniProt A5I1Z6, EC 1.1.1.27
  (S)-lactate + NAD(+) = pyruvate + NADH + H(+) [RHEA:23444]
  Location: Cytoplasm
  Evidence for the pathway: by sequence model

Pathway: pyruvate fermentation to lactate (fermentation) in Clostridium botulinum (strain Hall / ATCC 3502 / NCTC 13319 / Type A).
